superpathway of ubiquinol-8 biosynthesis (early decarboxylation)

Source: MetaCyc pathway diagram

Identifier: UBISYN-PWY

Processes:
1. DMAPP <=> IPP
   catalysed by: Fni; Idi1 [cytoplasm]; isopentenyl-diphosphate delta-isomerase 2 [peroxisome]; isopentenyl pyrophosphate isomerase [chromoplast]; isopentenyl-diphosphate delta-isomerase 1 [peroxisome] (needs or is activated by Mg2+ [peroxisome]); isopentenyl diphosphate isomerase; Idi (needs or is activated by Zn2+, Mg2+) (inhibited by iodoacetamide, bromohydrin of isopentenyl pyrophosphate)
2. DMAPP + IPP <=> geranyl diphosphate + diphosphate
   catalysed by: geranyl diphosphate synthase; farnesyl diphosphate synthase; geranylgeranyl diphosphate synthase; farnesyl pyrophosphate synthase; geranylpyrophosphate synthase [chloroplast]; geranyl diphosphate synthase / myrcene synthase; GPPS (geranyl pyrophosphate synthase, small subunit, geranyl pyrophosphate synthase, large subunit) (inhibited by alendronate, pamidronate, minodronate, zoledronate, risedronate, herbicide 14A); E-farnesyl diphosphate synthase; stellata-2,6,19-triene synthase; geranyl diphosphate synthase (GPPS.LSU, GPPS.SSU); Erg20; IdsA (needs or is activated by Mn2+, Mg2+); ω,E,E-farnesyl diphosphate synthase / dimethylallyltranstransferase; IspA (needs or is activated by Mg2+) (inhibited by iodoacetamide)
3. IPP + geranyl diphosphate <=> diphosphate + (2E,6E)-farnesyl diphosphate
   catalysed by: Rv3398c; IdsA (needs or is activated by Mn2+, Mg2+); E-farnesyl diphosphate synthase; ω,E,E-farnesyl diphosphate synthase; farnesyl diphosphate synthase; geranylgeranyl diphosphate synthase; stellata-2,6,19-triene synthase; ω,E,E-farnesyl diphosphate synthase / dimethylallyltranstransferase; phomopsene synthase; Erg20; IspA (needs or is activated by Mg2+) (inhibited by iodoacetamide)
4. 5 IPP + (2E,6E)-farnesyl diphosphate => 5 diphosphate + all-trans-octaprenyl diphosphate
   catalysed by: solanesyl diphosphate synthase; IspB
5. chorismate => 4-hydroxybenzoate + pyruvate
   catalysed by: chorismate lyase; 01240; 17820; UbiC (inhibited by 4-hydroxybenzaldehyde, 3-(carboxymethylaminomethyl)-4-hydroxybenzoate, 4-hydroxybenzoate, vanillate); Rv2949c; UbiC
6. all-trans-octaprenyl diphosphate + 4-hydroxybenzoate => diphosphate + 3-octaprenyl-4-hydroxybenzoate
   catalysed by: UbiA [plasma membrane] (needs or is activated by Mg2+ [plasma membrane], CHAPS [plasma membrane]) (inhibited by Triton X-100 [plasma membrane], Tween 80 [plasma membrane], deoxycholate [plasma membrane])
7. H+ + 3-octaprenyl-4-hydroxybenzoate => CO2 + 2-octaprenylphenol
   catalysed by: UbiD (needs or is activated by L-dithiothreitol, prenylated FMNH2, Mn2+, MeOH) (inhibited by EDTA)
8. H+ + O2 + 2-octaprenylphenol + NADPH => NADP+ + H2O + 3-(all-trans-octaprenyl)benzene-1,2-diol
   catalysed by: UbiM; UbiI
9. SAM + 3-(all-trans-octaprenyl)benzene-1,2-diol => H+ + 2-methoxy-6-(all-trans-octaprenyl)phenol + SAH
   catalysed by: UbiG
10. H+ + O2 + NADPH + 2-methoxy-6-(all-trans-octaprenyl)phenol => H2O + NADP+ + 2-methoxy-6-all trans-octaprenyl-1,4-benzoquinol
   catalysed by: UbiH; UbiM
11. 2-methoxy-6-all trans-octaprenyl-1,4-benzoquinol + SAM => SAH + 6-methoxy-3-methyl-2-all-trans-octaprenyl-1,4-benzoquinol + H+
   catalysed by: UbiE
12. A(H2) + O2 + 6-methoxy-3-methyl-2-all-trans-octaprenyl-1,4-benzoquinol => H2O + 3-demethylubiquinol-8 + A
   catalysed by: UbiM; UbiF
13. 3-demethylubiquinol-8 + SAM => ubiquinol-8 + SAH + H+
   catalysed by: UbiG (needs or is activated by Zn2+, L-dithiothreitol)
